# Cytochrome b (gene Cytb, UniProt Q6JTF9, BMDBP01559)

Organism: Bos taurus
Type: enzyme
General function: Energy production and conversion
Specific function: Component of the ubiquinol-cytochrome c reductase complex (complex III or cytochrome b-c1 complex) that is part of the mitochondrial respiratory chain. The b-c1 complex mediates electron transfer from ubiquinol to cytochrome c. Contributes to the generation of a proton gradient across the mitochondrial membrane that is then used for ATP synthesis.

## Associated metabolites
Heme